# SDC4
Organism: Homo sapiens
Protein name: Syndecan-4

Ligands in cell-cell communication lists:
1. FGF2 (Fibroblast growth factor 2): listed by Baccin 2019 (via LIANA), CellTalkDB, Cellinker (via LIANA), ConnectomeDB2025, EMBRACE (via LIANA), HPMR (via LIANA), ICELLNET v2, LIANA consensus, LRdb, NicheNet v1, NicheNet v2, OmniPath ligrecextra, Qiao 2014, Ramilowski 2015, Raredon 2019, connectomeDB2020, iTALK; Cell adhesion; secreted ligand; literature supported; stimulation; growth factor; FGF; PMID 8609172, 8621465, 9012653, 15226297, 9556568, 20382221, 16982797
2. MDK (Midkine): listed by Baccin 2019 (via LIANA), CellChatDB (via LIANA), CellChatDB v2, CellTalkDB, Cellinker (via LIANA), ConnectomeDB2025, EMBRACE (via LIANA), ICELLNET v2, LIANA consensus, LRdb, NicheNet v1, NicheNet v2, OmniPath ligrecextra, Ramilowski 2015, connectomeDB2020, iTALK; MK signalling; secreted signaling; Cell adhesion; secreted ligand; literature supported; predicted; PMID 28356350, 8621465, 15226297, 16713569
3. CCL5 (C-C motif chemokine 5): listed by Baccin 2019 (via LIANA), CellTalkDB, Cellinker (via LIANA), ConnectomeDB2025, EMBRACE (via LIANA), ICELLNET v2, LIANA consensus, LRdb, NicheNet v1, NicheNet v2, OmniPath ligrecextra, Qiao 2014, Ramilowski 2015, connectomeDB2020, iTALK; Cell adhesion; secreted ligand; literature supported; predicted; cytokine; PMID 14637022, 26198319, 32196115
4. RSPO3 (R-spondin-3): listed by Baccin 2019 (via LIANA), CellTalkDB, Cellinker (via LIANA), ConnectomeDB2025, EMBRACE (via LIANA), ICELLNET v2, LIANA consensus, LRdb, NicheNet v1, NicheNet v2, OmniPath ligrecextra, Ramilowski 2015, connectomeDB2020, iTALK; Cell adhesion; secreted ligand; literature supported; predicted; stimulation; PMID 21397842, 24275095
5. THBS1 (Thrombospondin-1): listed by Baccin 2019 (via LIANA), CellChatDB (via LIANA), CellChatDB v2, CellTalkDB, ConnectomeDB2025, EMBRACE (via LIANA), ICELLNET v2, LIANA consensus, LRdb, NicheNet v2, OmniPath ligrecextra, Ramilowski 2015, connectomeDB2020, iTALK; THBS signalling; ecm-receptor; KEGG: hsa04512; ECM interaction; secreted ligand; putative; stimulation; PMID 17879962, 32196115
6. CXCL10 (C-X-C motif chemokine 10): listed by Baccin 2019 (via LIANA), CellTalkDB, Cellinker (via LIANA), ConnectomeDB2025, EMBRACE (via LIANA), LIANA consensus, LRdb, NicheNet v2, OmniPath ligrecextra, Ramilowski 2015, connectomeDB2020, iTALK; secreted ligand; inferred from the human pair; literature supported; cytokine; PMID 26198319, 32196115, 20484822
7. ADAM12 (Disintegrin and metalloproteinase domain-containing protein 12): listed by CellTalkDB, ConnectomeDB2025, EMBRACE (via LIANA), LIANA consensus, LRdb, NicheNet v1, NicheNet v2, OmniPath ligrecextra, Ramilowski 2015, connectomeDB2020, iTALK; plasma membrane ligand; inferred from the human pair; literature supported; stimulation; PMID 12509413
8. TGM2 (Protein-glutamine gamma-glutamyltransferase 2): listed by CellTalkDB, Cellinker (via LIANA), ConnectomeDB2025, EMBRACE (via LIANA), LIANA consensus, LRdb, NicheNet v2, OmniPath ligrecextra, Ramilowski 2015, connectomeDB2020, iTALK; secreted ligand; literature supported; PMID 23499501, 19398782
9. TFPI (Tissue factor pathway inhibitor): listed by CellTalkDB, ConnectomeDB2025, EMBRACE (via LIANA), ICELLNET v2, LIANA consensus, LRdb, NicheNet v2, OmniPath ligrecextra, Ramilowski 2015, iTALK; Cell adhesion; putative; PMID 8621465, 32196115
10. TNC (Tenascin): listed by CellChatDB (via LIANA), CellChatDB v2, CellTalkDB, EMBRACE (via LIANA), ICELLNET v2, LIANA consensus, LRdb, OmniPath ligrecextra, Ramilowski 2015, iTALK; TENASCIN signalling; ecm-receptor; KEGG: hsa04512; Cell adhesion; putative; stimulation; PMID 11731446, 19723805
11. CXCL12 (Stromal cell-derived factor 1): listed by Baccin 2019 (via LIANA), CellTalkDB, EMBRACE (via LIANA), LIANA consensus, LRdb, OmniPath ligrecextra, Ramilowski 2015, iTALK; putative; cytokine; PMID 32196115, 19695308
12. FGF6 (Fibroblast growth factor 6): listed by CellTalkDB, EMBRACE (via LIANA), LIANA consensus, LRdb, NicheNet v2, OmniPath ligrecextra, Ramilowski 2015, iTALK; putative; growth factor; PMID 32196115
13. LAMA1 (Laminin subunit alpha-1): listed by CellTalkDB, EMBRACE (via LIANA), LIANA consensus, LRdb, NicheNet v1, OmniPath ligrecextra, Ramilowski 2015, iTALK; putative; predicted; PMID 32196115
14. ANGPTL4 (Angiopoietin-related protein 4): listed by CellChatDB (via LIANA), CellChatDB v2, Cellinker (via LIANA), ConnectomeDB2025, LIANA consensus, NicheNet v2; ANGPTL signalling; secreted signaling; PMID 29017031
15. CCN1 (CCN family member 1): listed by Baccin 2019 (via LIANA), ConnectomeDB2025, ICELLNET v2, LIANA consensus, NicheNet v2, connectomeDB2020; Cell adhesion; secreted ligand; PMID 16275757
16. PTN (Pleiotrophin): listed by CellChatDB (via LIANA), CellChatDB v2, Cellinker (via LIANA), ConnectomeDB2025, LIANA consensus, NicheNet v2; PTN signalling; secreted signaling; inferred from the human pair; PMID 28356350, 25620911, 15226297
17. FN1 (Fibronectin): listed by CellChatDB (via LIANA), CellChatDB v2, Cellinker (via LIANA), ConnectomeDB2025, OmniPath ligrecextra; FN1 signalling; ecm-receptor; KEGG: hsa04512; inferred from the human pair; stimulation; PMID 11731446, 23290138, 27235146
18. THBS4 (Thrombospondin-4): listed by CellChatDB (via LIANA), CellChatDB v2, NicheNet v2, OmniPath ligrecextra; THBS signalling; ecm-receptor; KEGG: hsa04512; stimulation
19. TNN (Tenascin-N): listed by CellChatDB (via LIANA), CellChatDB v2, NicheNet v2, OmniPath ligrecextra; TENASCIN signalling; ecm-receptor; KEGG: hsa04512; stimulation
20. TNR (Tenascin-R): listed by CellChatDB (via LIANA), CellChatDB v2, NicheNet v2, OmniPath ligrecextra; TENASCIN signalling; ecm-receptor; KEGG: hsa04512; stimulation
21. TNXB (Tenascin-X): listed by CellChatDB (via LIANA), CellChatDB v2, NicheNet v2, OmniPath ligrecextra; TENASCIN signalling; ecm-receptor; KEGG: hsa04512; stimulation
22. COL1A1 (Collagen alpha-1(I) chain): listed by CellChatDB (via LIANA), CellChatDB v2, OmniPath ligrecextra; COLLAGEN signalling; ecm-receptor; KEGG: hsa04512; stimulation
23. COL1A2 (Collagen alpha-2(I) chain): listed by CellChatDB (via LIANA), CellChatDB v2, OmniPath ligrecextra; COLLAGEN signalling; ecm-receptor; KEGG: hsa04512; stimulation
24. COL2A1 (Collagen alpha-1(II) chain): listed by CellChatDB (via LIANA), CellChatDB v2, OmniPath ligrecextra; COLLAGEN signalling; ecm-receptor; KEGG: hsa04512; stimulation
25. COL4A1 (Collagen alpha-1(IV) chain): listed by CellChatDB (via LIANA), CellChatDB v2, OmniPath ligrecextra; COLLAGEN signalling; ecm-receptor; KEGG: hsa04512; stimulation
26. COL4A2 (Collagen alpha-2(IV) chain): listed by CellChatDB (via LIANA), CellChatDB v2, OmniPath ligrecextra; COLLAGEN signalling; ecm-receptor; KEGG: hsa04512; stimulation
27. COL4A3 (Collagen alpha-3(IV) chain): listed by CellChatDB (via LIANA), CellChatDB v2, OmniPath ligrecextra; COLLAGEN signalling; ecm-receptor; KEGG: hsa04512
28. COL4A4 (Collagen alpha-4(IV) chain): listed by CellChatDB (via LIANA), CellChatDB v2, OmniPath ligrecextra; COLLAGEN signalling; ecm-receptor; KEGG: hsa04512; stimulation
29. COL4A5 (Collagen alpha-5(IV) chain): listed by CellChatDB (via LIANA), CellChatDB v2, OmniPath ligrecextra; COLLAGEN signalling; ecm-receptor; KEGG: hsa04512
30. COL4A6 (Collagen alpha-6(IV) chain): listed by CellChatDB (via LIANA), CellChatDB v2, OmniPath ligrecextra; COLLAGEN signalling; ecm-receptor; KEGG: hsa04512; stimulation
31. COL6A1 (Collagen alpha-1(VI) chain): listed by CellChatDB (via LIANA), CellChatDB v2, OmniPath ligrecextra; COLLAGEN signalling; ecm-receptor; KEGG: hsa04512; stimulation
32. COL6A2 (Collagen alpha-2(VI) chain): listed by CellChatDB (via LIANA), CellChatDB v2, OmniPath ligrecextra; COLLAGEN signalling; ecm-receptor; KEGG: hsa04512; stimulation
33. COL6A3 (Collagen alpha-3(VI) chain): listed by CellChatDB (via LIANA), CellChatDB v2, OmniPath ligrecextra; COLLAGEN signalling; ecm-receptor; KEGG: hsa04512; stimulation
34. COL6A5 (Collagen alpha-5(VI) chain): listed by CellChatDB (via LIANA), CellChatDB v2, OmniPath ligrecextra; COLLAGEN signalling; ecm-receptor; KEGG: hsa04512
35. COL6A6 (Collagen alpha-6(VI) chain): listed by CellChatDB (via LIANA), CellChatDB v2, OmniPath ligrecextra; COLLAGEN signalling; ecm-receptor; KEGG: hsa04512; stimulation
36. COL9A1 (Collagen alpha-1(IX) chain): listed by CellChatDB (via LIANA), CellChatDB v2, OmniPath ligrecextra; COLLAGEN signalling; ecm-receptor; KEGG: hsa04512
37. COL9A2 (Collagen alpha-2(IX) chain): listed by CellChatDB (via LIANA), CellChatDB v2, OmniPath ligrecextra; COLLAGEN signalling; ecm-receptor; KEGG: hsa04512
38. COL9A3 (Collagen alpha-3(IX) chain): listed by CellChatDB (via LIANA), CellChatDB v2, OmniPath ligrecextra; COLLAGEN signalling; ecm-receptor; KEGG: hsa04512
39. COMP (Cartilage oligomeric matrix protein): listed by CellChatDB (via LIANA), CellChatDB v2, OmniPath ligrecextra; THBS signalling; ecm-receptor; KEGG: hsa04512; stimulation
40. THBS2 (Thrombospondin-2): listed by CellChatDB (via LIANA), CellChatDB v2, OmniPath ligrecextra; THBS signalling; ecm-receptor; KEGG: hsa04512; stimulation
41. THBS3 (Thrombospondin-3): listed by CellChatDB (via LIANA), CellChatDB v2, OmniPath ligrecextra; THBS signalling; ecm-receptor; KEGG: hsa04512; stimulation
42. RSPO2 (R-spondin-2): listed by NicheNet v1, NicheNet v2; predicted
43. VTN (Vitronectin): listed by ICELLNET v2, NicheNet v1; Cell adhesion; predicted; PMID 14681059
44. APOA1 (Apolipoprotein A-I): listed by NicheNet v1; predicted
45. APOB (Apolipoprotein B-100): listed by NicheNet v1; predicted
46. APOE (Apolipoprotein E): listed by NicheNet v1; predicted
47. FGF1 (Fibroblast growth factor 1): listed by NicheNet v1; predicted
48. FGFR1 (Fibroblast growth factor receptor 1): listed by Cellinker (via LIANA)
49. FGFR2 (Fibroblast growth factor receptor 2): listed by Cellinker (via LIANA)
50. FGFR3 (Fibroblast growth factor receptor 3): listed by Cellinker (via LIANA)
51. FGFR4 (Fibroblast growth factor receptor 4): listed by Cellinker (via LIANA)
52. LAMA3 (Laminin subunit alpha-3): listed by ConnectomeDB2025; PMID 11373281
53. PECAM1 (Platelet endothelial cell adhesion molecule): listed by NicheNet v1; predicted
54. TGFB3 (Transforming growth factor beta-3 proprotein): listed by NicheNet v1; predicted
55. THY1 (Thy-1 membrane glycoprotein): listed by ConnectomeDB2025; PMID 25216363